Tapasin-ERp57 complex
Organism: Homo sapiens
Complex Portal accession: CPX-2375
Assembly: Heterodimer

Role in the assembly of the heavy-chain-beta2-microglobulin dimers of the MHC class I molecules that fold with eight to ten residue peptides in the endoplasmic reticulum. Final assembly and peptide binding take place within the peptide-loading complex (PLC), where the heterodimers undergo peptide editing. The complex seems to be required for the inhibition of the reduction of the disulfide bonds of the heavy chains and the assembly and stabilization of the PLC, suggesting PDIA3/ERp57 may play a structural role rather than a catalytic one.

Properties: PDIA3 contains four thioredoxin-like domains. The first of these has a Cys-Gly-His-Cys active site motif (residues 57-60) that interacts with a long loop in the beta-barrel portion of the TAPBP N-terminal domain. There is a covalent bond between Cys-115 in this loop and Cys-57 in the PDIA3 catalytic motif. The fourth domain of PDIA3 (residues 406-409) forms an interface in the Ig-like portion of the TAPBP N-terminus. Thus, in the crystal structure both PDIA3 active sites are engaged in contacts with TAPBP and inaccessible to the MHC class I molecule and may not exhibit redox activity. Buried surface area = 1580 A^2.

Gene Ontology: peptide antigen binding (GO:0042605); peptide antigen assembly with MHC class I protein complex (GO:0002502); Tapasin-ERp57 complex (GO:0061779)

Components:
TAPBP (Tapasin, UniProt O15533), 1 copy
PDIA3 (Protein disulfide-isomerase A3, UniProt P30101), 1 copy

EC: 5.3.4.1
PDB structures: 3f8u
Evidence: physical interaction evidence used in manual assertion (ECO:0000353); intact:EBI-7172063
References: PMID 14732712